MNXR156101: 3 hydroxyacyl CoA dehydratase 3 hydroxy 7Z tetradecenyl CoA

Reaction: S 3 hydroxy 7Z tetradecenyl CoA = Trans cis tetradeca 2 7 dienoyl CoA + H2O
Not balanced or not checked.
Compounds:
- S 3 hydroxy 7Z tetradecenyl CoA (MNXM1091845; biggM:3htdccoa)
- Trans cis tetradeca 2 7 dienoyl CoA (MNXM1094269; biggM:tde2coa)
- H2O (WATER; mnx:WATER), H2O, charge 0, SMILES [H]O[H]

The same reaction in each source database:
- BiGG ECOAH27 (3 hydroxyacyl CoA dehydratase 3 hydroxy 7Z tetradecenyl CoA): H2O H2O + Trans cis tetradeca 2 7 dienoyl CoA = S  3 hydroxy  7Z  tetradecenyl CoA
